salvage pathways of purine and pyrimidine nucleotides

Organism: Mycoplasma genitalium G37
Source: MgenCyc 16.0

Reaction steps:
1. AMP [c] + ATP [c] <=> 2 ADP [c] (EC 2.7.4.3; Adk1)
   enzyme: adenylate kinase (ATP), encoded by adenylate kinase (MG_171); located in c
2. AMP [c] + GTP [c] <=> ADP [c] + GDP [c] (EC 2.7.4.3; Adk2)
   enzyme: adentylate kinase (GTP), encoded by adenylate kinase (MG_171); located in c
3. AMP [c] + ITP [c] <=> ADP [c] + IDP [c] (EC 2.7.4.3; Adk3)
   enzyme: adentylate kinase (ITP), encoded by adenylate kinase (MG_171); located in c
4. ATP [c] + dAMP [c] <=> ADP [c] + dADP [c] (EC 2.7.4.3; Adk4)
   enzyme: deoxyadenylate kinase (dADP), encoded by adenylate kinase (MG_171); located in c
5. adenine [c] + 5-Phospho-alpha-D-ribose 1-diphosphate [c] => AMP [c] + diphosphate [c] (EC 2.4.2.7; Apt)
   enzyme: adenine phosphoribosyltransferase, encoded by adenine phosphoribosyltransferase (MG_276); located in c
6. cytidine [c] + water [c] => ammonia [c] + uridine [c] (EC 3.5.4.5; Cdd1)
   enzyme: cytidine deaminase, encoded by cytidine deaminase (MG_052); located in c
7. deoxycytidine [c] + water [c] => deoxyuridine [c] + ammonia [c] (EC 3.5.4.14; Cdd2)
   enzyme: deoxycytidine deaminase, encoded by cytidine deaminase (MG_052); located in c
8. ATP [c] + dCMP [c] <=> ADP [c] + dCDP [c] (EC 2.7.4.14; CmkA1)
   enzyme: cytidylate kinase (dCMP), encoded by cytidylate kinase (MG_330); located in c
9. ATP [c] + CMP [c] <=> ADP [c] + CDP [c] (EC 2.7.4.14; CmkA2)
   enzyme: cytidylate kinase (CMP), encoded by cytidylate kinase (MG_330); located in c
10. ATP [c] + UMP [c] <=> ADP [c] + UDP [c] (EC 2.7.4.14; CmkB3)
   enzyme: UMP kinase, encoded by uridylate kinase (MG_434); located in c
11. ATP [c] + deoxycytidine [c] => ADP [c] + dCMP [c] + hydrogen ion [c] (EC 3.1.3.2; Dck)
   no enzyme is linked to this step in the database
12. 2'-deoxyinosine [c] + phosphate [c] <=> 2-Deoxy-D-ribose 1-phosphate [c] + hypoxanthine [c] (EC 2.4.2.1; DeoD1)
   enzyme: purine-nucleoside phosphorylase (Deoxyinosine), encoded by purine nucleoside phosphorylase (MG_049); located in c
13. deoxyadenosine [c] + phosphate [c] <=> adenine [c] + 2-Deoxy-D-ribose 1-phosphate [c] (EC 2.4.2.1; DeoD2)
   enzyme: purine-nucleoside phosphorylase (Deoxyadenosine), encoded by purine nucleoside phosphorylase (MG_049); located in c
14. deoxyguanosine [c] + phosphate [c] <=> 2-Deoxy-D-ribose 1-phosphate [c] + guanine [c] (EC 2.4.2.1; DeoD3)
   enzyme: purine-nucleoside phosphorylase (Deoxyguanosine), encoded by purine nucleoside phosphorylase (MG_049); located in c
15. hypoxanthine [c] + alpha-D-Ribose 1-phosphate [c] <=> 2 hydrogen ion [c] + inosine [c] + phosphate [c] (EC 2.4.2.1; DeoD4)
   enzyme: purine-nucleoside phosphorylase (Inosine), encoded by purine nucleoside phosphorylase (MG_049); located in c
16. adenine [c] + alpha-D-Ribose 1-phosphate [c] <=> adenosine [c] + 2 hydrogen ion [c] + phosphate [c] (EC 2.4.2.1; DeoD5)
   enzyme: purine-nucleoside phosphorylase (Adenosine), encoded by purine nucleoside phosphorylase (MG_049); located in c
17. guanine [c] + alpha-D-Ribose 1-phosphate [c] <=> guanosine [c] + 2 hydrogen ion [c] + phosphate [c] (EC 2.4.2.1; DeoD6)
   enzyme: purine-nucleoside phosphorylase (Guanosine), encoded by purine nucleoside phosphorylase (MG_049); located in c
18. alpha-D-Ribose 1-phosphate [c] + xanthine [c] <=> 2 hydrogen ion [c] + phosphate [c] + xanthosine [c] (EC 2.4.2.1; DeoD7)
   no enzyme is linked to this step in the database
19. deoxyuridine [c] + phosphate [c] <=> 2-Deoxy-D-ribose 1-phosphate [c] + uracil [c] (EC 2.4.2.4; DeoD8)
   enzyme: purine-nucleoside phosphorylase (Deoxyuridine), encoded by purine nucleoside phosphorylase (MG_049); located in c
20. ATP [c] + GMP [c] <=> ADP [c] + GDP [c] (EC 2.7.4.8; Gmk1)
   enzyme: guanylate kinase (GMP:ATP), encoded by guanylate kinase (MG_107); located in c
21. ATP [c] + dGMP [c] <=> ADP [c] + dGDP [c] (EC 2.7.4.8; Gmk2)
   enzyme: deoxyguanylate kinase (dGMP:ATP), encoded by guanylate kinase (MG_107); located in c
22. dATP [c] + GMP [c] <=> dADP [c] + GDP [c] (EC 2.7.4.8; Gmk3)
   enzyme: guanylate kinase (GMP:dATP), encoded by guanylate kinase (MG_107); located in c
23. dATP [c] + dGMP [c] <=> dADP [c] + dGDP [c] (EC 2.7.4.8; Gmk4)
   enzyme: deoxyguanylate kinase (dGMP:dATP), encoded by guanylate kinase (MG_107); located in c
24. hypoxanthine [c] + 5-Phospho-alpha-D-ribose 1-diphosphate [c] => IMP [c] + diphosphate [c] (EC 2.4.2.8; Hpt1)
   enzyme: hypoxanthine phosphoribosyltransferase (Hypoxanthine), encoded by hypoxanthine phosphoribosyltransferase (MG_458); located in c
25. guanine [c] + 5-Phospho-alpha-D-ribose 1-diphosphate [c] => GMP [c] + diphosphate [c] (EC 2.4.2.8; Hpt2)
   enzyme: guanine phosphoribosyltransferase, encoded by hypoxanthine phosphoribosyltransferase (MG_458); located in c
26. ATP [c] + ammonia [c] + Nicotinate D-ribonucleotide [c] => ADP [c] + nicotinamide mononucleotide [c] + phosphate [c] (EC 2.7.7.18; NADR2)
   enzyme: nicotinate-nucleotide adenylyltransferase, encoded by nicotinamide-nucleotide adenylyltransferase/conserved hypothetical protein (MG_240); located in c
27. 2 ADP [c] + ribonucleoside-diphosphate reductase [c] + oxygen [c] => 2 dADP [c] + 2 water [c] + oxidized ribonucleoside-diphosphate reductase [c] (EC 1.17.4.1; NrdEF_ADP)
   enzyme: ribonucleoside-diphosphate reductase (ADP), encoded by ribonucleoside-diphosphate reductase, beta chain (MG_229) + ribonucleoside-diphosphate reductase, alpha chain (MG_231); located in c
28. 2 CDP [c] + ribonucleoside-diphosphate reductase [c] + oxygen [c] => 2 dCDP [c] + 2 water [c] + oxidized ribonucleoside-diphosphate reductase [c] (EC 1.17.4.1; NrdEF_CDP)
   enzyme: ribonucleoside-diphosphate reductase (CDP), encoded by ribonucleoside-diphosphate reductase, beta chain (MG_229) + ribonucleoside-diphosphate reductase, alpha chain (MG_231); located in c
29. 2 GDP [c] + ribonucleoside-diphosphate reductase [c] + oxygen [c] => 2 dGDP [c] + 2 water [c] + oxidized ribonucleoside-diphosphate reductase [c] (EC 1.17.4.1; NrdEF_GDP)
   enzyme: ribonucleoside-diphosphate reductase (GDP), encoded by ribonucleoside-diphosphate reductase, beta chain (MG_229) + ribonucleoside-diphosphate reductase, alpha chain (MG_231); located in c
30. ribonucleoside-diphosphate reductase [c] + oxygen [c] + 2 UDP [c] => 2 dUDP [c] + 2 water [c] + oxidized ribonucleoside-diphosphate reductase [c] (EC 1.17.4.1; NrdEF_UDP)
   enzyme: ribonucleoside-diphosphate reductase (UDP), encoded by ribonucleoside-diphosphate reductase, beta chain (MG_229) + ribonucleoside-diphosphate reductase, alpha chain (MG_231); located in c
31. deoxyuridine [c] + phosphate [c] <=> 2-Deoxy-D-ribose 1-phosphate [c] + uracil [c] (EC 2.4.2.3; Pdp1)
   enzyme: deoxyuridine phosphorylase, encoded by pyrimidine-nucleoside phosphorylase (MG_051); located in c
32. thymidine [c] + phosphate [c] <=> 2-Deoxy-D-ribose 1-phosphate [c] + thymine [c] (EC 2.4.2.3; Pdp2)
   enzyme: thymidine phosphorylase, encoded by pyrimidine-nucleoside phosphorylase (MG_051); located in c
33. 2 hydrogen ion [c] + phosphate [c] + uridine [c] <=> alpha-D-Ribose 1-phosphate [c] + uracil [c] (EC 2.4.2.4; Pdp3)
   no enzyme is linked to this step in the database
34. ATP [c] + deoxyuridine [c] => ADP [c] + dUMP [c] + hydrogen ion [c] (EC 2.7.1.21; Tdk1)
   enzyme: deoxyuridine kinase (ATP:Deoxyuridine), encoded by thymidine kinase (MG_034); located in c
35. ATP [c] + thymidine [c] => ADP [c] + dTMP [c] + hydrogen ion [c] (EC 2.7.1.21; Tdk2)
   enzyme: thymidine kinase (ATP:thymidine), encoded by thymidine kinase (MG_034); located in c
36. dUMP [c] + 5,10-Methylenetetrahydrofolate [c] => dihydrofolate [c] + dTMP [c] + 2 hydrogen ion [c] (EC 2.1.1.45; ThyA)
   enzyme: thymidylate synthase, encoded by thymidylate synthase (MG_227); located in c
37. GTP [c] + uridine [c] => GDP [c] + hydrogen ion [c] + UMP [c] (EC 2.7.1.48; Udk1)
   enzyme: uridine kinase (GTP:Uridine), encoded by uridine kinase (MG_382); located in c
38. cytidine [c] + GTP [c] => CMP [c] + GDP [c] + hydrogen ion [c] (EC 2.7.1.48; Udk2)
   enzyme: cytidine kinase (GTP), encoded by uridine kinase (MG_382); located in c
39. 5-Phospho-alpha-D-ribose 1-diphosphate [c] + uracil [c] => diphosphate [c] + UMP [c] (EC 2.4.2.9; Upp)
   enzyme: uracil phosphoribosyltransferase, encoded by uracil phosphoribosyltransferase (MG_030); located in c
40. AMP [c] + water [c] => adenosine [c] + phosphate [c] (EC 3.1.3.5; UshA_AMP)
   no enzyme is linked to this step in the database
41. dCMP [c] + water [c] => deoxycytidine [c] + phosphate [c] (EC 3.1.3.2; UshA_dCMP)
   no enzyme is linked to this step in the database
42. dTMP [c] + water [c] => thymidine [c] + phosphate [c] (EC 3.1.3.5; UshA_dTMP)
   no enzyme is linked to this step in the database
43. dUMP [c] + water [c] => deoxyuridine [c] + phosphate [c] (EC 3.1.3.2; UshA_dUMP)
   no enzyme is linked to this step in the database
44. GMP [c] + water [c] => guanosine [c] + phosphate [c] (EC 3.1.3.2; UshA_GMP)
   no enzyme is linked to this step in the database
45. water [c] + IMP [c] => inosine [c] + phosphate [c] (EC 3.1.3.5; UshA_IMP)
   no enzyme is linked to this step in the database
46. adenine [c] + water [c] => hypoxanthine [c] + ammonia [c] (EC 3.5.4.2; YicP)
   no enzyme is linked to this step in the database

Genes (16): adenylate kinase, adenine phosphoribosyltransferase, cytidine deaminase, cytidylate kinase, uridylate kinase, purine nucleoside phosphorylase, guanylate kinase, hypoxanthine phosphoribosyltransferase, nicotinamide-nucleotide adenylyltransferase/conserved hypothetical protein, ribonucleoside-diphosphate reductase, beta chain, ribonucleoside-diphosphate reductase, alpha chain, pyrimidine-nucleoside phosphorylase, thymidine kinase, thymidylate synthase, uridine kinase, uracil phosphoribosyltransferase

Identifier: P1_PWY
Pathway class: Pathway
